A drug group

[Class]
* Neuropsychiatric agent
* DG01491  Muscarinic cholinergic receptor antagonist
* Metabolizing enzyme substrate
* DG01633  CYP3A/CYP3A4 substrate
* DG02913  CYP3A4 substrate
* DG02925  CYP3A5 substrate

This drug group is Oxybutynin.
KEGG drug group DG00478

[Members]
* D00465  Oxybutynin (USAN/INN)  <US>
* D00722  Oxybutynin chloride (USP); Oxybutynin hydrochloride (JP19)  <JP/US>

[Comment]
* ATC code: G04BD04
